MNXR130673: phosphodiesterase I

Reaction: CMP + adenosine = Adenylyl-3',5'-cytidine + H2O
Not balanced or not checked.
Compounds:
- CMP (MNXM1103302; chebi:60377), C9H12N3O8P, charge -2, SMILES NC1=NC(=O)N([C@@H]2O[C@H](COP(=O)([O-])[O-])[C@@H](O)[C@H]2O)C=C1
- adenosine (MNXM1105760; chebi:16335), C10H13N5O4, charge 0, SMILES NC1=NC=NC2=C1N=CN2[C@@H]1O[C@H](CO)[C@@H](O)[C@H]1O
- Adenylyl-3',5'-cytidine (MNXM164502; sabiorkM:22918)
- H2O (WATER; mnx:WATER), H2O, charge 0, SMILES [H]O[H]
EC numbers: 3.1.4.1 (phosphodiesterase I)

The same reaction in each source database:
- SABIO-RK 11643: H2O + Adenylyl-3',5'-cytidine = CMP + Adenosine
